Reaction: a proteinogenic amino acid + Peptides = Oligopeptide + H2O
Not balanced or not checked.

The same reaction in each source database:
- ModelSEED: H2O + OLIGOPEPTIDES = Amino-Acids-20 + Peptides

Names: prolyl carboxypeptidase; 3.4.16.2-RXN.c; PCP; aminoacylproline carboxypeptidase; angiotensinase C; carboxypeptidase P; lysosomal Pro-Xaa carboxypeptidase; lysosomal carboxypeptidase C; peptidylprolylamino acid carboxypeptidase; proline-specific carboxypeptidase P
EC numbers: 3.4.16.2 (lysosomal Pro-Xaa carboxypeptidase)
Source identifiers: ModelSEED rxn18059
MetaNetX MNXR174422
